6-methyl-2-isopropylsulfonyloxy-1(H)-isoindole-1,3-dione
Homo sapiens, Comparative Toxicogenomics Database, MeSH C121190

Effects on cell and tissue processes:
- 6-methyl-2-isopropylsulfonyloxy-1(H)-isoindole-1,3-dione results in increased apoptotic DNA fragmentation, in Cells, Cultured (PMID 10470093)
- Cytarabine promotes the reaction [6-methyl-2-isopropylsulfonyloxy-1(H)-isoindole-1,3-dione results in increased apoptotic DNA fragmentation], in Cells, Cultured (PMID 10470093)
- 6-methyl-2-isopropylsulfonyloxy-1(H)-isoindole-1,3-dione results in increased apoptotic process, in Cells, Cultured (PMID 10470093)
- Cytarabine promotes the reaction [6-methyl-2-isopropylsulfonyloxy-1(H)-isoindole-1,3-dione results in increased apoptotic process], in Cells, Cultured (PMID 10470093)
